Proposed alternative heme biosynthetic pathway
Prokaryotic Heme Biosynthesis: Multiple Pathways to a Common Essential Product. Harry A. Dailey, et al. Microbiol Mol Biol Rev. 2017 Mar;81(1):e00048-16. PMC5312243, F11

Proposed alternative heme biosynthetic pathway. Initially, it was thought that the alternative heme pathway involved the decarboxylation of precorrin-2 to give a didecarboxy compound, which then underwent a loss of the acetic acid side chains on rings A and B to give coproporphyrinogen III. The latter could then be converted into heme via the classic pathway.
